Complex: EGLN1-EGLN3 complex
Species: Homo sapiens
Database: CORUM
Description: PHD3 (EGLN3) primarily formed PHD3-PHD3 homomultimers under normoxia, whereas under hypoxic conditions a portion was replaced by heteromultimers of PHD3 with PHD2 (EGLN1) or PHD1 (EGLN2).
Synonyms: PHD2-PHD3 complex
Functions: intracellular oxygen homeostasis; regulation of cellular response to hypoxia
Cell line: HEK293T cells
Purification: anti tag coimmunoprecipitation; cosedimentation through density gradient
Reference: PMID 16958618

Subunits (2):
- EGLN3 (egl-9 family hypoxia inducible factor 3): Prolyl hydroxylase EGLN3
- EGLN1 (egl-9 family hypoxia inducible factor 1): Egl nine homolog 1
